Organism: Homo sapiens

Regulation collected from pathway and interaction resources:
- WDR48 (WD repeat-containing protein 48) activates [this gene product] [BioGRID, HINT, IntAct, SIGNOR; PMID 23116119, 23463011, 32951278, 34128540, 18082604, 19615732, 26388029, 27239033, 27986371, 30456385, 31796584, 33795880, 33961781, 35271311, 36170365]
- CDK1 (Cyclin-dependent kinase 1) activates [this gene product] [HPRD, PhosphoSite, REACH, RLIMS-P, SIGNOR, Sparser, iPTMnet, phosphoELM; PMID 23116119, 25962961, 32951278]
- ATM (Serine-protein kinase ATM) acts on [this gene product] [SPIKE; PMID 17525332]
- FOXP3 (Forkhead box protein P3) regulates transcription of [this gene product] [HTRIdb; PMID 20554955]
- TRIM28 (Transcription intermediary factor 1-beta) regulates transcription of [this gene product] [PAZAR; PMID 17542650]
- Small molecules without a cited paper, each acts on [this gene product]: 11296583, 259331, 30323, 31703, 42890, 444795, 60700, 774, 82146 [CancerDrugsDB]
- Phosphorylation at Ser313 by CDK1 [HPRD, PhosphoSite, REACH, RLIMS-P, SIGNOR, Sparser, phosphoELM; PMID 23116119, 25962961, 32951278]
- Binding partners, no direction known: UBB [HINT, HPRD; PMID 15694335, 33795880]

Intercellular roles and location: intracellular, receptor

Target: USP1
Identifier: O94782
Protein name: Ubiquitin carboxyl-terminal hydrolase 1